Polypeptide chain elongation in Mycoplasmopsis agalactiae (strain NCTC 10123 / CIP 59.7 / PG2) (Mycoplasma agalactiae)

Class: Protein biosynthesis

Member: Elongation factor P, gene efp (MAG3080), UniProt A5IY97
  Location: Cytoplasm
  Function: Involved in peptide bond synthesis. Stimulates efficient translation and peptide-bond synthesis on native or reconstituted 70S ribosomes in vitro. Probably functions indirectly by altering the affinity of the ribosome for aminoacyl-tRNA, thus increasing their reactivity as acceptors for peptidyl transferase.
  Evidence for the pathway: by sequence model
